MNXR179155: CDP-diacylglycerol--glycerol-3-phosphate 3-phosphatidyltransferase

Reaction: CMP + pglyp_BS = cdpdag_BS + sn-glycerol 3-phosphate
Not balanced or not checked.
Compounds:
- CMP (MNXM1103302; chebi:60377), C9H12N3O8P, charge -2, SMILES NC1=NC(=O)N([C@@H]2O[C@H](COP(=O)([O-])[O-])[C@@H](O)[C@H]2O)C=C1
- pglyp_BS (MNXM589010; seedM:cpd29686)
- cdpdag_BS (MNXM497057; seedM:cpd29685)
- sn-glycerol 3-phosphate (MNXM66; chebi:57597), C3H7O6P, charge -2, SMILES O=P([O-])([O-])OC[C@H](O)CO

The same reaction in each source database:
- ModelSEED rxn30183 (CDP-diacylglycerol--glycerol-3-phosphate 3-phosphatidyltransferase; PGS1): Glycerol-3-phosphate + cdpdag_BS = CMP + pglyp_BS
